Organism: Homo sapiens
Type: enzyme
Location: Cytoplasm
General function: Involved in protein domain specific binding
Specific function: Adapter protein implicated in the regulation of a large spectrum of both general and specialized signaling pathway. Binds to a large number of partners, usually by recognition of a phosphoserine or phosphothreonine motif. Binding generally results in the modulation of the activity of the binding partner
Domains: 14-3-3 (PF00244)

## Associated metabolites
Sepiapterin; Zolpidem

## Gene Ontology
Function: protein domain specific binding; binding; protein binding

## References
PMID 15489334, PMID 12665801, PMID 12853948, PMID 15696159, PMID 19172738, PMID 15454081, PMID 15159416, PMID 14534293, PMID 17085597, PMID 10433554, PMID 10486217

Protein: 14-3-3 protein gamma (gene YWHAG, UniProt P61981, HMDBP09172, locus 7q11.23); also called 14-3-3 protein gamma, N-terminally processed, KCIP-1, Protein kinase C inhibitor protein 1